Equation: 9-cis-violaxanthin + O2 = (3S,5R,6S)-5,6-epoxy-3-hydroxy-5,6-dihydro-12'-apo-beta-caroten-12'-al + 2-cis,4-trans-xanthoxin
Left side:
- 9-cis-violaxanthin: CHEBI:35305; formula C40H56O4, charge 0; SMILES CC(=C/C=C/C(C)=C/C=C/C=C(C)/C=C/C=C(C)/C=C/[C@@]12O[C@]1(C)C[C@@H](O)CC2(C)C)/C=C/[C@@]12O[C@]1(C)C[C@@H](O)CC2(C)C
- O2 [dioxygen]: CHEBI:15379; formula O2, charge 0; SMILES O=O
Right side:
- (3S,5R,6S)-5,6-epoxy-3-hydroxy-5,6-dihydro-12'-apo-beta-caroten-12'-al [(3S,5R,6S)-5,6-epoxy-3-hydroxy-5,6-dihydro-12'-apo-β-caroten-12'-al]: CHEBI:34597; formula C25H34O3, charge 0; SMILES C/C(C=O)=C\C=C\C=C(C)\C=C\C=C(C)\C=C\[C@@]12O[C@]1(C)C[C@@H](O)CC2(C)C
- 2-cis,4-trans-xanthoxin: CHEBI:32304; formula C15H22O3, charge 0; SMILES CC(=C/C=O)/C=C/[C@@]12O[C@]1(C)C[C@@H](O)CC2(C)C
Reaction SMILES (left to right): CC(=C/C=C/C(C)=C/C=C/C=C(C)/C=C/C=C(C)/C=C/[C@@]12O[C@]1(C)C[C@@H](O)CC2(C)C)/C=C/[C@@]12O[C@]1(C)C[C@@H](O)CC2(C)C.O=O>>C/C(C=O)=C\C=C\C=C(C)\C=C\C=C(C)\C=C\[C@@]12O[C@]1(C)C[C@@H](O)CC2(C)C.CC(=C/C=O)/C=C/[C@@]12O[C@]1(C)C[C@@H](O)CC2(C)C
Status: approved, chemically balanced.
Specific form of: a 9-cis-epoxycarotenoid + O2 = a 12'-apo-carotenal + 2-cis,4-trans-xanthoxin (RHEA:23328)

Enzymes curated in Swiss-Prot (15 proteins, 6 organisms):
- Arabidopsis thaliana (Mouse-ear cress): NCED2 (O49505); NCED5 (Q9C6Z1); NCED6 (Q9LRM7); NCED3 (Q9LRR7; experimental; PMID:11532178, PMID:15466233); NCED9 (Q9M9F5)
- Zea mays (Maize): VP14 (O24592; experimental; PMID:12495810, PMID:20884803)
- Oncidium hybrid cultivar (Orchid): NCED (C3VEQ3)
- Oryza sativa subsp. japonica (Rice): NCED5 (Q5MBR3; by similarity); NCED3 (Q5MBR5; by similarity); NCED2 (Q5MBR6; by similarity); NCED4 (Q69NX5; by similarity); NCED1 (Q6YVJ0; by similarity)
- Phaseolus vulgaris (Kidney bean) (French bean): NCED1 (Q9M6E8)
- Solanum lycopersicum (Tomato) (Lycopersicon esculentum): NCED2 (K4CJJ1; by similarity); NCED1 (O24023; by similarity)

Literature: PMID:10929129, PMID:9342392, PMID:10611388, PMID:11532178, PMID:9188535

Enzyme classification: EC 1.13.11.51, 9-cis-epoxycarotenoid dioxygenase
Cross-references: MetaCyc RXN-7974; KEGG R06953
Rhea entry RHEA:16541.
